EC 2.4.1.203: trans-zeatin O-beta-D-glucosyltransferase (BRENDA)
Reaction: UDP-glucose + trans-zeatin = UDP + O-beta-D-glucosyl-trans-zeatin
Class: Transferases > Glycosyltransferases > Hexosyltransferases
Synonyms: glucosyltransferase UGT85A1, glucosyltransferase, uridine diphosphoglucose-zeatin O-, trans-zeatin O-beta-D-glucosyltransferase, trans-zeatin O-glucosyltransferase, UGT73C1, UGT73C5, UGT85A1, uridine diphosphoglucose-zeatin O-glucosyltransferase, zeatin glycosyltransferase, zeatin O-beta-D-glucosyltransferase, zeatin O-glucosyltransferase, ZOG1
KEGG pathways: Biosynthesis of secondary metabolites; Zeatin biosynthesis
MetaCyc pathways: cytokinin-O-glucosides biosynthesis

Protein in Phaseolus lunatus: cv. Kingston [Dixon 1989]; ZOG1 (Q9ZSK5) (cv. Kingston) [Martin 1999]; gene ZOG1 [Martin 2000]; ZOG1 (Q9ZSK5) [Mok 2005]; Nicotiana tabacum expressing a ZOG1 gene, encoding trans-zeatin-O-glucosyltransferase from Phaseolus lunatus. When a ZOG1 gene is constitutively expressed in tabacco: Cytokinin-O-glucosides accumulate in leaves. The level of t-ZOG is two orders of magnitude higher. Higher content of the predominant cytokinin forms bases and ribosides and of cytokinin phosphates in ZOG1 chloroplasts. Auxin content in the leaves is 2fold higher. Auxin and abscisic acid contens are higher in ZOG1 chloroplasts than in wild type chloroplasts. The chloroplasts ZOG1 transforms contain more starch inclusion than wild type W38 chloroplasts. [Polanska 2007]; ZOG1 (Q9ZSK5) (trans-zeatin O-beta-D-glucosyltransferase gene is overexpressed in maize) [Rodo 2008]; Q8S3B6 [Meek 2008]; studied in [Haisel 2008]
Reaction and mechanism in Phaseolus lunatus: UDP-glucose + trans-zeatin = UDP + O-beta-D-glucosyl-trans-zeatin (localisation of site determining the substrate specificity for the UDP-sugar donors) [Martin 2000]
Natural substrates and products in Phaseolus lunatus: UDP-glucose + zeatin -> UDP + O-beta-D-glucosyl-trans-zeatin (important in regulating the level of active cytokinin, i.e. zeatin, in plant tissues) [Dixon 1989, Martin 1999]
Substrates and products in Phaseolus lunatus: UDP-galactose + trans-zeatin -> UDP + O-galactosylzeatin [Dixon 1989, Martin 1999]; UDP-glucose + trans-zeatin -> UDP + O-beta-D-glucosyl-trans-zeatin (cis-zeatin, ribosylzeatin, and dihydrozeatin are no substrates) [Dixon 1989]; UDP-glucose + trans-zeatin -> UDP + O-beta-D-glucosyl-trans-zeatin (specific for trans-zeatin) [Dixon 1989]; UDP-xylose + trans-zeatin -> UDP + O-xylosylzeatin [Dixon 1989, Martin 1999]; UDP-glucose + trans-zeatin -> UDP + O-beta-D-glucosyl-trans-zeatin [Martin 1999, Mok 2005, Rodo 2008, Meek 2008]; UDP-xylose + dihydrozeatin -> UDP + O-beta-D-xylosyldihydrozeatin [Martin 1999]; UDP-glucose + trans-zeatin -> UDP + O-beta-D-glucosyl-trans-zeatin (UDP-glucose is the best donor substrate) [Martin 2000]; UDP-xylose + dihydrozeatin -> UDP + O-beta-D-xylosyldihydrozeatin (converts dihydrozeatin exclusively with UDP-D-xylose as donor substrates) [Martin 2000]; no activity with o-hydroxythidiazuron [Mok 2005]; UDP-D-glucose + cis-zeatin -> UDP + O-beta-D-glucosyl-cis-zeatin [Mok 2005]; UDP-glucose + m-topolin -> UDP + O-beta-D-glucosyl-m-topolin (23% of the activity with trans-zeatin) [Mok 2005]
KM in Phaseolus lunatus: 0.028 mM for trans-zeatin [Dixon 1989]; 0.216 mM for UDP-glucose [Dixon 1989]; 2.7 mM for UDP-xylose [Dixon 1989]; 0.05 mM for trans-zeatin [Mok 2005]; 0.14 mM for m-topolin [Mok 2005]; 0.4 mM for cis-zeatin [Mok 2005]
kcat in Phaseolus lunatus: 0.04 s-1 for cis-zeatin [Mok 2005]; 0.08 s-1 for m-topolin [Mok 2005]; 0.45 s-1 for trans-zeatin [Mok 2005]
Specific activity in Phaseolus lunatus: 0.57 µmol/min/mg (purified enzyme) [Dixon 1989]; 0.00001166 µmol/min/mg (F149L mutant) [Meek 2008]; 0.00001666 µmol/min/mg (F149Y mutant) [Meek 2008]; 0.0000216 µmol/min/mg (R59K mutant) [Meek 2008]; 0.0000233 µmol/min/mg (L127M mutant) [Meek 2008]; 0.0000316 µmol/min/mg (D87N mutant) [Meek 2008]; 0.0000533 µmol/min/mg (D87A mutant) [Meek 2008]; 0.0000916 µmol/min/mg (D87E mutant) [Meek 2008]; 0.000105 µmol/min/mg (L58A mutant) [Meek 2008]; 0.00015 µmol/min/mg (R54A mutant) [Meek 2008]; 0.000175 µmol/min/mg (D86A mutant) [Meek 2008]; 0.000186 µmol/min/mg (E85A mutant) [Meek 2008]; 0.0002 µmol/min/mg (wild type) [Meek 2008]; 0.000205 µmol/min/mg (Q55A mutant) [Meek 2008]
Source tissue in Phaseolus lunatus: embryo (immature) [Dixon 1989]; very low expression level in vegetative tissues [Martin 1999]
Variants in Phaseolus lunatus: construction of chimeric recombinant enzyme mutants, exchange of the C-terminus with zeatin O-beta-D-xylosyltransferase, EC 2.4.2.40, gene ZOX1, determination of the site determining the substrate specificity [Martin 2000]; D86A (site-directed mutagenesis) [Meek 2008]; D87A (site-directed mutagenesis) [Meek 2008]; D87E (site-directed mutagenesis) [Meek 2008]; D87N (site-directed mutagenesis) [Meek 2008]; E85A (site-directed mutagenesis) [Meek 2008]; F149A (site-directed mutagenesis) [Meek 2008]; F149L (site-directed mutagenesis) [Meek 2008]; F149Y (site-directed mutagenesis) [Meek 2008]; L127A (site-directed mutagenesis, no activity) [Meek 2008]; L127F (site-directed mutagenesis, no activity) [Meek 2008]; L127M (site-directed mutagenesis) [Meek 2008]; L58A (site-directed mutagenesis) [Meek 2008]; Q55A (site-directed mutagenesis) [Meek 2008]; R54A (site-directed mutagenesis) [Meek 2008]; R59A (site-directed mutagenesis, no activity) [Meek 2008]; R59K (site-directed mutagenesis) [Meek 2008]; R59Q (site-directed mutagenesis, no activity) [Meek 2008]
Molecular weight in Phaseolus lunatus: 44000 Da (gel filtration) [Dixon 1989]; 60000 Da (SDS-PAGE) [Meek 2008]
pH optimum in Phaseolus lunatus: 8 [Dixon 1989]; 8 (assay at) [Martin 2000]
Temperature optimum in Phaseolus lunatus: 27 °C (assay at) [Dixon 1989]
Cloning in Phaseolus lunatus: DNA and amino acid sequence determination, expression in Escherichia coli BL21(DE3) cells [Martin 1999]; expression in Escherichia coli [Meek 2008]; expressed in Nicotiana tabacum cultivar Wisconsin 38 leaves [Haisel 2008]
Names used in Phaseolus lunatus: ZOG1 [Mok 2005, Rodo 2008, Meek 2008]; trans-zeatin O-beta-D-glucosyltransferase [Rodo 2008]; zeatin O-glucosyltransferase [Rodo 2008, Meek 2008]; zeatin glycosyltransferase (GT) [Meek 2008]; trans-zeatin O-glucosyltransferase [Haisel 2008]

Protein in Arabidopsis thaliana: UGT85A1 (Q9SK82), UGT73C5 (Q9ZQ94), UGT73C1 (Q9ZQ99) (UGT85A1 (Q9SK82): UGT85A1; UGT73C5 (Q9ZQ94): UGT73C5; UGT73C1 (Q9ZQ99): UGT73C1) [Hou 2004]; UGT85A1 (Q9SK82) [Jin 2013]; UGT73C1 (Q9ZQ99) [Zhou 2018]; UGT76C1 (Q9FI99), UGT76C2 (Q9FIA0) (analysis of CK glucosides formation during main developmental transition phases) [Smehilova 2016]
Natural substrates and products in Arabidopsis thaliana: UDP-glucose + trans-zeatin -> UDP + O-beta-D-glucosyl-trans-zeatin [Jin 2013]; UDP-glucose + trans-zeatin -> UDP + 7-beta-D-glucosyl-trans-zeatin [Smehilova 2016]
Substrates and products in Arabidopsis thaliana: UGT85A1, UGT73C5, and UGT73C1 recognize trans-zeatin and dihydrozeatin, which have an available hydroxyl group for glucosylation and form the O-glucosides [Hou 2004]; UDP-D-glucose + trans-zeatin -> UDP + O-beta-D-glucosyl-trans-zeatin [Hou 2004]; the enzyme is also active on steviol. Chemical product analysis reveals that the enzyme forms 13-O-beta-D-glucosyl-steviol and not 19-O-beta-D-glucosyl-steviol [Zhou 2018]; UDP-alpha-D-glucose + 2-[3-(but-3-yn-1-yl)-3H-diazirin-3-yl]ethyl 13alpha-hydroxy-8alpha,10alpha-kaur-16-en-18-oate -> UDP + ? [Zhou 2018]; UDP-alpha-D-glucose + prop-2-yn-1-yl 13alpha-hydroxy-8alpha,10alpha-kaur-16-en-18-oate -> UDP + ? (determination and analysis of the substrate binding structure of UGT73C1, model, overview) [Zhou 2018]; UDP-glucose + steviol -> UDP + ? (determination and analysis of the substrate binding structure of UGT73C1, model, overview) [Zhou 2018]; enzyme UGT85A1 is also active with cis-zeatin [Smehilova 2016]; enzyme UGT85A1 might also active with cis-zeatin forming 9-O-glucosides, cf. EC 2.4.1.215 [Smehilova 2016]
Metals and ions in Arabidopsis thaliana: Mg2+ (required) [Hou 2004, Zhou 2018]
KM in Arabidopsis thaliana: steady state kinetic analysis of UGT73C1, non-linear data fitting of Michaelis-Menten equation [Zhou 2018]
Function in Arabidopsis thaliana: malfunction (the accumulation level of the trans-zeatin O-glucosides is significantly increased in UGT85A1 overexpressing transgenic Arabidopsis thaliana, while other forms of cytokinins occur in concentrations similar to the wild-type. When treated with exogenously applied trans-zeatin, UGT85A1 overexpressing Arabidopsis thaliana plants show much less sensitivity to trans-zeatin in primary root elongation and lateral root formation. The chlorophyll content of detached leaves of transgenic Arabidopsis thaliana plants is much lower than wild-type, phenotype, overview) [Jin 2013]; physiological function (glucosyltransferase UGT85A1 is another zeatin O-glucosyltransferase with a preference for trans-zeatin. It influences trans-zeatin homeostasis and trans-zeatin responses likely through O-glucosylation, regulation, overview) [Jin 2013]; homology structure modelling of UGT73C1 using high resolution crystal structures of glycosyltransferases UGT72B1 (PDB ID 2VCH) and UGT74F2 (PDB ID 5V2K) as templates [Zhou 2018]; malfunction (a ugt76c1-1 loss-of-function mutant shows some specificity toward cis-zeatin (cZ) in contrast to the wild-type enzyme. CK metabolism gene expression profiling reveals that activation of the CK degradation pathway serves as a general regulatory mechanism of disturbed CK homeostasis followed by decreased CK signaling in all UGT mutants. A specific regulation of CKX7, CKX1 and CKX2 is observed. Cytokinin content of 4-week-old seedlings of ugt76c1-1 mutant before and after cytokinin treatment, overview) [Smehilova 2016]; malfunction (a ugt76c2-1 loss-of-function mutant possesses extremely diminished CK N-glucosides levels compared to wild-type. CK metabolism gene expression profiling reveals that activation of the CK degradation pathway serves as a general regulatory mechanism of disturbed CK homeostasis followed by decreased CK signaling in all UGT mutants. A specific regulation of CKX7, CKX1 and CKX2 is observed. Cytokinin content of 4-week-old seedlings of ugt76c2-1 mutant before and after cytokinin treatment, overview) [Smehilova 2016]; malfunction (UGT85A1 is expressed in wild-type but not in the ugt85a1-1 mutant. The T-RNA insertion ugt85a1-1 loss-of-function mutant plants show no altered phenotype compared to wild-type. Besides tZOG, a broader range of CK glucosides is decreased in ugt85a1-1 mutant. CK metabolism gene expression profiling reveals that activation of the CK degradation pathway serves as a general regulatory mechanism of disturbed CK homeostasis followed by decreased CK signaling in all UGT mutants. A specific regulation of CKX7, CKX1 and CKX2 is observed. Cytokinin content of 4-week-old seedlings of ugt85a1-1 mutant, overview) [Smehilova 2016]
Function in Arabidopsis thaliana: physiological function (cytokinin-specific UGTs possess different physiological roles in Arabidopsis thaliana and serve as a fine-tuning mechanism of active CK levels in cytosol) [Smehilova 2016]
Expression in Arabidopsis thaliana: the CK N-specific UGT76C1 glycosyltransferase shows no response to any of the cytokinins on transcript level [Smehilova 2016]; up-regulated (enzyme UGT85A1 is sensitive only to trans-zeatin treatment which increases its expression mildly by 1.59times) [Smehilova 2016]; up-regulated (UGT76C2 is activated rapidly in response to exogenously applied cytokinin, extremely elevated trans-zeatin (tZ)-type CKs is observed) [Smehilova 2016]
Localisation in Arabidopsis thaliana: cytoplasm [Jin 2013]; nucleus [Jin 2013]; cytosol (in silico localization analysis) [Smehilova 2016]
Source tissue in Arabidopsis thaliana: leaf [Jin 2013, Zhou 2018]; seedling (UGT85A1 is mainly expressed in the early seedlings, spatial-temporal expression patterns, overview) [Jin 2013]; leaf (UGT85A1 is specifically expressed in senescent leaves) [Smehilova 2016]; analysis of CK glucosides formation during main developmental transition phases [Smehilova 2016]; UGT76C2 is activated rapidly in response to exogenously applied cytokinin. Analysis of CK glucosides formation during main developmental transition phases [Smehilova 2016]
Variants in Arabidopsis thaliana: generation of the T-DNA insertion ugt76c1-1 loss-of-function mutant [Smehilova 2016]; generation of the T-DNA insertion ugt76c2-1 loss-of-function mutant [Smehilova 2016]; generation of the T-DNA insertion ugt85a1-1 loss-of-function mutant. UGT85A1 is expressed in wild-type but not in the ugt85a1-1 mutant. The T-RNA insertion ugt85a1-1 loss-of-function mutant plants show no altered phenotype compared to wild-type, overview [Smehilova 2016]
pH optimum in Arabidopsis thaliana: 8 (assay at) [Hou 2004]; 7.8-8 (assay at) [Zhou 2018]
Temperature optimum in Arabidopsis thaliana: 30 °C (assay at) [Hou 2004, Zhou 2018]
Cloning in Arabidopsis thaliana: gene UGT85A1, overexpression of the wild-type enzyme in Arabidopsis thaliana using transfection via Agrobacterium tumefaciens strain GV3101, expression as GFP-tagged enzyme in onion epidermis by particle bombardment [Jin 2013]; gene UGT73C1, recombinant expression of His-tagged enzyme in Escherichia coli strain BL21(DE3) [Zhou 2018]; gene UGT76C1, quantitative RT-PCR enzyme expression analysis, recombinant expression of GFP-tagged enzyme in Arabidopsis thaliana [Smehilova 2016]; gene UGT76C2, quantitative RT-PCR enzyme expression analysis, recombinant expression of GFP-tagged enzyme in Arabidopsis thaliana [Smehilova 2016]; gene UGT85A1, quantitative RT-PCR enzyme expression analysis, recombinant expression of GFP-tagged enzyme in Arabidopsis thaliana [Smehilova 2016]
Purification in Arabidopsis thaliana: recombinant His-tagged enzyme from Escherichia coli strain BL21(DE3) by nickel affinity chromatography [Zhou 2018]
Names used in Arabidopsis thaliana: UGT73C1 [Hou 2004, Zhou 2018]; UGT73C5 [Hou 2004]; UGT85A1 [Hou 2004, Jin 2013, Smehilova 2016]; glucosyltransferase UGT85A1 [Jin 2013]; trans-zeatin O-glucosyltransferase [Jin 2013]; AtZOG1 (UniProt) [Zhou 2018]; cytokinin-O-glucosyltransferase 1 (UniProt) [Zhou 2018]; UDP-glycosyltransferase 73C1 (UniProt) [Zhou 2018]; zeatin O-glucosyltransferase 1 (UniProt) [Zhou 2018]; ZOG1 [Zhou 2018]; CK N-specific UGT76C1 glycosyltransferase [Smehilova 2016]; CK-specific UGT [Smehilova 2016]; cytokinin-N-glucosyltransferase 1 (UniProt) [Smehilova 2016]; cytokinin-N-glucosyltransferase 2 (UniProt) [Smehilova 2016]; cytokinin-specific glycosyltransferase [Smehilova 2016]; see also EC 2.4.1.215 [Smehilova 2016]; UDP-glycosyltransferase 76C1 (UniProt) [Smehilova 2016]; UDP-glycosyltransferase 76C2 (UniProt) [Smehilova 2016]; ugt76c1 [Smehilova 2016]; ugt76c2 [Smehilova 2016]

Protein in Phaseolus vulgaris: PHAVU_008G103900g (A7L745) [Meek 2008]
Substrates and products in Phaseolus vulgaris: UDP-glucose + trans-zeatin -> UDP + O-beta-D-glucosyl-trans-zeatin [Meek 2008]
Specific activity in Phaseolus vulgaris: 0.0000066 µmol/min/mg (T152F, no activity in wild type) [Meek 2008]; 0.00001 µmol/min/mg (CTC151SFS mutant) [Meek 2008]
Variants in Phaseolus vulgaris: CTC151SFS (site-directed mutagenesis) [Meek 2008]; T152F (site-directed mutagenesis) [Meek 2008]
Molecular weight in Phaseolus vulgaris: 50000 Da (SDS-PAGE) [Meek 2008]
Cloning in Phaseolus vulgaris: expression in Escherichia coli [Meek 2008]
Names used in Phaseolus vulgaris: zeatin glycosyltransferase (GT) [Meek 2008]; zeatin O-glucosyltransferase [Meek 2008]; ZOG1 [Meek 2008]

Protein in Zea mays: studied in [Martin 2000]; wild type and Ubi: ZOG1 maize line overexpressing the ZOG1 gene of Phaseolus lunatus, homozygous and heterozygous plants, overexpression of a trans-zeatin-glucosyltransferase changes the ratios between cis and trans isomers in the Ubi: ZOG1 homozygotes [Rodo 2008]
Substrates and products in Zea mays: UDP-glucose + trans-zeatin -> UDP + O-beta-D-glucosyl-trans-zeatin [Rodo 2008]
Source tissue in Zea mays: leaf [Rodo 2008]; root [Rodo 2008]; tassel [Rodo 2008]
Cloning in Zea mays: transgenic Zea mays plants are obtained using an Agrobacterium mediated transformation procedure, Ubi: ZOG1 maize line overexpressing the ZOG1 gene of Phaseolus lunatus display increased levels of zeatin-O-glucoside, zeatin O-glucosylation affects root formation, leaf development, chlorophyll content, senescence, male flower differentiation and the formation of tasselseed [Rodo 2008]
Names used in Zea mays: trans-zeatin O-beta-D-glucosyltransferase [Rodo 2008]; zeatin O-glucosyltransferase [Rodo 2008]; ZOG1 [Rodo 2008]

Protein in Nicotiana tabacum: strain L. cv. Wisconsin, wild type and mutants over-expressing trans-zeatin O-glucosyltransferase gene under 35S or SAG12 promoters [Havlova 2008]
Substrates and products in Nicotiana tabacum: UDP-glucose + trans-zeatin -> UDP + O-beta-D-glucosyl-trans-zeatin [Havlova 2008]
Source tissue in Nicotiana tabacum: leaf [Havlova 2008]; root [Havlova 2008]
Application in Nicotiana tabacum: agriculture (impact of constitutive and senescence-induced ZOG1 over-expression using the 35S and SAG12 promoters on cytokinin levels, indolyl-3-acetic acid and abscisic acid content during the onset and progression of water deficit in tobacco plants and during the early stages of their recovery following rehydration is investigated) [Havlova 2008]
Names used in Nicotiana tabacum: trans-zeatin O-beta-D-glucosyltransferase [Havlova 2008]; zeatin O-glucosyltransferase [Havlova 2008]; ZOG1 [Havlova 2008]

Protein in Glycine max: LOC100788235 (Q8S3B9) [Meek 2008]
Substrates and products in Glycine max: UDP-glucose + trans-zeatin -> UDP + O-beta-D-glucosyl-trans-zeatin [Meek 2008]
Cloning in Glycine max: expression in Escherichia coli for sequencing [Meek 2008]
Names used in Glycine max: zeatin glycosyltransferase (GT) [Meek 2008]; zeatin O-glucosyltransferase [Meek 2008]; ZOG1 [Meek 2008]

Protein in Brassica napus: studied in [Trda 2017]
Natural substrates and products in Brassica napus: UDP-glucose + trans-zeatin -> UDP + 7-beta-D-glucosyl-trans-zeatin [Trda 2017]; UDP-glucose + trans-zeatin -> UDP + 9-beta-D-glucosyl-trans-zeatin [Trda 2017]
Function in Brassica napus: metabolism (in general, trans-zeatin (tZ) and N6-(DELTA2-isopentenyl)adenine (iP)-types predominate in the spectrum of cytokinins in Brassica napus, with N7-glucosides, namely tZ-N7-glucoside (tZ7G) and iPN7-glucoside (iP7G), representing the most abundant forms. Leptosphaeria maculans is a phytopathogenic fungus. It can produce cytokinins (CKs) in vitro and its CK profile differs from that in tissue of its host Brassica napus. At 7 dpi, CK levels remains statistically unaffected by the infection. With the progression of the infection, the levels of most CK forms increase at 10 dpi. The total CK content increases to 150% compared to mock-infected samples. The highest (240%) increase is observed for cis-zeatin (cZ)-type CKs. All of the detected cZ-type derivatives are induced by infection at 10 dpi, with the free cZ and cZ-N7-glucoside (cZ7G) reaching the highest concentrations. Infection with Leptosphaeria maculans modifies significantly the content of CKs in oilseed rape cotyledon leaves. Cytokinin spectrum and content, overview) [Trda 2017]
Expression in Brassica napus: up-regulated (Leptosphaeria maculans is a phytopathogenic fungus. It can produce cytokinins (CKs) in vitro and its CK profile differs from that in tissue of its host Brassica napus. At 7 dpi, CK levels remains statistically unaffected by the infection. With the progression of the infection, the levels of most CK forms increase at 10 dpi. The total CK content increases to 150% compared to mock-infected samples. The highest (240%) increase is observed for cis-zeatin (cZ)-type CKs. All of the detected cZ-type derivatives are induced by infection at 10 dpi, with the free cZ and cZ-N7-glucoside (cZ7G) reaching the highest concentrations. Infection with Leptosphaeria maculans modifies significantly the content of CKs in oilseed rape cotyledon leaves) [Trda 2017]
Source tissue in Brassica napus: leaf [Trda 2017]

Protein in Leptosphaeria maculans: studied in [Trda 2017]
Natural substrates and products in Leptosphaeria maculans: UDP-glucose + trans-zeatin -> UDP + 7-beta-D-glucosyl-trans-zeatin [Trda 2017]
Function in Leptosphaeria maculans: metabolism (the fungus Leptosphaeria maculans strain JN3 contains both cis- and trans-zeatin O-glucosyltransferases (EC 2.4.1.215 and EC 2.4.1.203), and a cis-trans-isomerase, that are all involved in the cytokinin (CK) metabolism of the pathogenic fungus. Among the glucosides, glucosides of trans-zeatin (tZ) and N7-glucosides (iP7G) are detected, whereas N9-glucosides are mostly missing in the mycelium. The most abundant metabolite of the tZ-type cytokinins is O-beta-D-glucosyl-trans-zeatin (tZOG). The tZ feeding increases cis-zeatin (cZ). At 9 days, the sum of total CKs in the mycelium increases compared to 7 days, mainly due to the increase of cis-zeatin (cZ)-type CKs, the free cZ especially being the highly predominant CK derivative. Leptosphaeria maculans can produce CKs in vitro and its CK profile differs from that of its host Brassica napus tissue. Leptosphaeria maculans metabolizes exogenously added CKs (iP, tZ, cZ, all at 0.001 mM). Cytokinin spectrum and content, overview. The cis-trans-isomerase performs zeatin cis-trans isomerisation in Leptosphaeria maculans) [Trda 2017]
Source tissue in Leptosphaeria maculans: mycelium [Trda 2017]
Names used in Leptosphaeria maculans: trans-zeatin O-glucosyltransferase [Trda 2017]; tZOG [Trda 2017]

Protein in Vitis vinifera: cultivar Cabernet Sauvignon [Zhang 2008]
Natural substrates and products in Vitis vinifera: UDP-glucose + trans-zeatin -> UDP + O-beta-D-glucosyl-trans-zeatin [Zhang 2008]
Expression in Vitis vinifera: up-regulated (zeatin O-glucosyltransferase is first upregulated from pre-veraison to veraison, and then downregulated after veraison) [Zhang 2008]
Localisation in Vitis vinifera: plasma membrane [Zhang 2008]

Protein in Arabidopsis thaliana Col-0: UGT85A1 (Q9SK82) [Jin 2013]
Natural substrates and products in Arabidopsis thaliana Col-0: UDP-glucose + trans-zeatin -> UDP + O-beta-D-glucosyl-trans-zeatin [Jin 2013]

Protein in Leptosphaeria maculans JN3 / Leptosphaeria maculans v23.1.3: studied in [Trda 2017]
Natural substrates and products in Leptosphaeria maculans JN3 / Leptosphaeria maculans v23.1.3: UDP-glucose + trans-zeatin -> UDP + 7-beta-D-glucosyl-trans-zeatin [Trda 2017]

Protein in no activity in Phaseolus vulgaris: studied in [Dixon 1989]

References:
[Dixon 1989] Dixon, S.C.; Martin, R.C.; Mok, M.C.; Shaw, G.; Mok, D.W.S. Zeatin glycosylation enzymes in Phaseolus - isolation of O-glucosyltransferase from Phaseolus lunatus and comparison to O-xylosyltransferase from P. vulgaris (1989), Plant Physiol., 90, 1316-1321.
[Martin 1999] Martin, R.C.; Mok, M.C.; Mok, D.W.S. Isolation of a cytokinin gene, ZOG1, encoding zeatin O-glucosyltransferase from Phaseolus lunatus (1999), Proc. Natl. Acad. Sci. USA, 96, 284-289.
[Martin 2000] Martin, R.C.; Cloud, K.A.; Mok, M.C.; Mok, D.W.S. Substrate specificity and domain analyses of zeatin O-glycosyltransferases (2000), Plant Growth Regul., 32, 289-293.
[Hou 2004] Hou, B.; Lim, E.K.; Higgins, G.S.; Bowles, D.J. N-Glucosylation of cytokinins by glycosyltransferases of Arabidopsis thaliana (2004), J. Biol. Chem., 279, 47822-47832.
[Mok 2005] Mok, M.C.; Martin, R.C.; Dobrev, P.I.; Vankova, R.; Ho, P.S.; Yonekura-Sakakibara, K.; Sakakibara, H.; Mok, D.W. Topolins and hydroxylated thidiazuron derivatives are substrates of cytokinin O-glucosyltransferase with position specificity related to receptor recognition (2005), Plant Physiol., 137, 1057-1066.
[Polanska 2007] Polanska, L.; Vicankova, A.; Novakova, M.; Malbeck, J.; Dobrev, P.I.; Brzobohaty, B.; Vankova, R.; Machackova, I. Altered cytokinin metabolism affects cytokinin, auxin, and abscisic acid contents in leaves and chloroplasts, and chloroplast ultrastructure in transgenic tobacco (2007), J. Exp. Bot., 58, 637-649.
[Rodo 2008] Rodo, A.P.; Brugiere, N.; Vankova, R.; Malbeck, J.; Olson, J.M.; Haines, S.C.; Martin, R.C.; Habben, J.E.; Mok, D.W.; Mok, M.C. Over-expression of a zeatin O-glucosylation gene in maize leads to growth retardation and tasselseed formation (2008), J. Exp. Bot., 59, 2673-2686.
[Meek 2008] Meek, L.; Martin, R.C.; Shan, X.; Karplus, P.A.; Mok, D.W.; Mok, M.C. Isolation of Legume Glycosyltransferases and Active Site Mapping of the Phaseolus lunatus Zeatin O-glucosyltransferase ZOG1 (2008), J. Plant Growth Regul., 27, 192-201.
[Havlova 2008] Havlova, M.; Dobrev, P.I.; Motyka, V.; Storchova, H.; Libus, J.; Dobra, J.; Malbeck, J.; Gaudinova, A.; Vankova, R. The role of cytokinins in responses to water deficit in tobacco plants over-expressing trans-zeatin O-glucosyltransferase gene under 35S or SAG12 promoters (2008), Plant Cell Environ., 31, 341-353.
[Haisel 2008] Haisel, D.; Vankova, R.; Synkova, H.; Pospisilova, J. The impact of trans-zeatin O-glucosyltransferase gene over-expression in tobacco on pigment content and gas exchange (2008), Biol. Plant., 52, 49-58.
[Zhang 2008] Zhang, J.; Ma, H.; Feng, J.; Zeng, L.; Wang, Z.; Chen, S. Grape berry plasma membrane proteome analysis and its differential expression during ripening (2008), J. Exp. Bot., 59, 2979-2990.
[Jin 2013] Jin, S.H.; Ma, X.M.; Kojima, M.; Sakakibara, H.; Wang, Y.W.; Hou, B.K. Overexpression of glucosyltransferase UGT85A1 influences trans-zeatin homeostasis and trans-zeatin responses likely through O-glucosylation (2013), Planta, 237, 991-999.
[Zhou 2018] Zhou, Y.; Li, W.; You, W.; Di, Z.; Wang, M.; Zhou, H.; Yuan, S.; Wong, N.K.; Xiao, Y. Discovery of Arabidopsis UGT73C1 as a steviol-catalyzing UDP-glycosyltransferase with chemical probes (2018), Chem. Commun. (Camb.), 54, 7179-7182 .
[Trda 2017] Trda, L.; Baresova, M.; Sasek, V.; Novakova, M.; Zahajska, L.; Dobrev, P.I.; Motyka, V.; Burketova, L. Cytokinin metabolism of pathogenic fungus Leptosphaeria maculans involves isopentenyltransferase, adenosine kinase and cytokinin oxidase/dehydrogenase (2017), Front. Microbiol., 8, 1374 .
[Smehilova 2016] Smehilova, M.; Dobruskova, J.; Novak, O.; Takac, T.; Galuszka, P. Cytokinin-specific glycosyltransferases possess different roles in cytokinin homeostasis maintenance (2016), Front. Plant Sci., 7, 1264 .